# (1S,3R,4S)-3,4-Dihydroxycyclohexane-1-carboxylate
KEGG compound C04687

Properties:
Formula: C7H12O4
Exact mass: 160.0736
Mol weight: 160.17

Reactions:
(1S,3R,4S)-3,4-Dihydroxycyclohexane-1-carboxylate + NAD+ <=> (1S,4S)-4-Hydroxy-3-oxocyclohexane-1-carboxylate + NADH + H+ (R05315, EC 1.1.1.166)

Cross-references:
PubChem: 7268
NIKKAJI: J2.752.931C
